4-Hydroxyphenylacetyl-CoA + Glycine <=> p-Hydroxyphenylacetylglycine + CoA
KEGG reaction R04777

Equation
4-Hydroxyphenylacetyl-CoA + Glycine <=> p-Hydroxyphenylacetylglycine + CoA

Compounds
* CoA (C00010, C21H36N7O16P3S)
* Glycine (C00037, C2H5NO2)
* 4-Hydroxyphenylacetyl-CoA (C05338, C29H42N7O18P3S)
* p-Hydroxyphenylacetylglycine (C05596, C10H11NO4)

Substrate-product pairs
* CoA / 4-Hydroxyphenylacetyl-CoA (RC00004)
* Glycine / p-Hydroxyphenylacetylglycine (RC00096)
* 4-Hydroxyphenylacetyl-CoA / p-Hydroxyphenylacetylglycine (RC02867)

Pathways
* Tyrosine metabolism (map00350)

Enzymes
* (EC 2.3.1.-)
